Ortholog: LRR receptor-like serine/threonine-protein kinase EFR
KEGG ortholog K13428
Symbol: EFR
EC: 2.7.11.1

Pathways:
* Plant-pathogen interaction (map04626)

Functional classification:
* KEGG Orthology (KO) > Brite Hierarchies > Protein families: metabolism > Protein kinases
* Enzymes > 2. Transferases > 2.7  Transferring phosphorus-containing groups > 2.7.11  Protein-serine/threonine kinases > 2.7.11.1  non-specific serine/threonine protein kinase
* Protein kinases > Serine/threonine kinases: TKL group > IRAK family

Genes in model organisms:
* Arabidopsis thaliana (thale cress): EFR

References:
* Zipfel C et al. Perception of the bacterial PAMP EF-Tu by the receptor EFR restricts Agrobacterium-mediated transformation. Cell 125:749-60 (2006) PMID:16713565
